L-histidine degradation into L-glutamate in Pseudomonas syringae

Class: Amino-acid degradation

Sub-pathway: N-formimidoyl-L-glutamate from L-histidine
Step 2 of 3: Urocanate hydratase, gene hutU, UniProt Q9AGU4, EC 4.2.1.49
  4-imidazolone-5-propanoate = trans-urocanate + H2O [RHEA:13101]
  Cofactors: NAD(+)
  Location: Cytoplasm
  Function: Catalyzes the conversion of urocanate to 4-imidazolone-5-propionate.
  Evidence for the pathway: by sequence model
